# PTHrP-(1-34) (human)
Type: peptide

Targets:
1. PTH1 receptor [Pth1r] (agonist, full agonist, selective; pIC50 7.8-8.1; rat; PMID 7896796)
2. PTH2 receptor [PTH2R] (agonist, full agonist; pIC50 6.1; human; PMID 11602681)
3. PTH2 receptor [Pth2r] (agonist, full agonist; pIC50 5.3; rat; PMID 11602681)